Pathway: L-arginine degradation via ADI pathway
Organism: Streptococcus pneumoniae (strain 70585)

Class: Amino-acid degradation

Sub-pathway: carbamoyl phosphate from L-arginine
Step 1 of 2: Arginine deiminase, gene arcA (SP70585_2275), UniProt C1CAZ3, EC 3.5.3.6
  L-arginine + H2O = L-citrulline + NH4(+) [RHEA:19597]
  Location: Cytoplasm
  Evidence for the pathway: by sequence model
Step 2 of 2: Ornithine carbamoyltransferase, gene arcB (SP70585_2276), UniProt C1CAZ4, EC 2.1.3.3
  carbamoyl phosphate + L-ornithine = L-citrulline + phosphate + H(+) [RHEA:19513]
  Location: Cytoplasm
  Function: Reversibly catalyzes the transfer of the carbamoyl group from carbamoyl phosphate (CP) to the N(epsilon) atom of ornithine (ORN) to produce L-citrulline.
  Evidence for the pathway: by sequence model
